Left side:
- 1-hexadecanoyl-2-(9Z-octadecenoyl)-sn-glycero-3-phosphoethanolamine [1-hexadecanoyl-2-(9Z-octadecenoyl)-sn-glycero-3-phosphoethanolamine zwitterion]: CHEBI:73007; formula C39H76NO8P, charge 0; SMILES CCCCCCCC/C=C\CCCCCCCC(=O)O[C@H](COC(=O)CCCCCCCCCCCCCCC)COP(=O)([O-])OCC[NH3+]
- an N-acylsphing-4-enine [N-acylsphingosine]: CHEBI:52639; formula C19H36NO3R, charge 0; SMILES [1*]C(=O)N[C@@H](CO)[C@H](O)/C=C/CCCCCCCCCCCCC
Right side:
- an N-acylsphing-4-enine 1-phosphoethanolamine [N-acylsphingosine 1-phosphoethanolamine zwitterion]: CHEBI:73203; formula C21H42N2O6PR, charge 0; SMILES *C(=O)N[C@@H](COP(=O)([O-])OCC[NH3+])[C@H](O)/C=C/CCCCCCCCCCCCC
- 1-hexadecanoyl-2-(9Z-octadecenoyl)-sn-glycerol [1-palmitoyl-2-oleoyl-sn-glycerol]: CHEBI:75466; formula C37H70O5, charge 0; SMILES CCCCCCCC/C=C\CCCCCCCC(=O)O[C@@H](CO)COC(=O)CCCCCCCCCCCCCCC
Reaction SMILES (left to right): [H][C@@](COC(=O)CCCCCCCCCCCCCCC)(COP(=O)([O-])OCC[NH3+])OC(=O)CCCCCCC/C=C\CCCCCCCC.[1*]C(=O)N[C@@H](CO)[C@H](O)/C=C/CCCCCCCCCCCCC>>*C(=O)N[C@@H](COP(=O)([O-])OCC[NH3+])[C@H](O)/C=C/CCCCCCCCCCCCC.CCCCCCCC/C=C\CCCCCCCC(=O)O[C@@H](CO)COC(=O)CCCCCCCCCCCCCCC
Status: approved, chemically balanced.

Literature: PMID:19454763

These participants make up RHEA:41456: 1-hexadecanoyl-2-(9Z-octadecenoyl)-sn-glycero-3-phosphoethanolamine + an N-acylsphing-4-enine = an N-acylsphing-4-enine 1-phosphoethanolamine + 1-hexadecanoyl-2-(9Z-octadecenoyl)-sn-glycerol
